Reaction catalysed:
- Cleavage of Xaa-|-Asp, Xaa-|-Glu and Xaa-|-cysteic acid bonds
Cofactors recorded on its proteins: Zn(2+) (5)

Swiss-Prot proteins (5 in 5 organisms):
- Pseudomonas aeruginosa (strain ATCC 15692 / DSM 22644 / CIP 104116 / JCM 14847 / LMG 12228 / 1C / PRS 101 / PAO1): mep72 (Q9I060)
- Pseudomonas fragi: Q9R4J4
- Stenotrophomonas maltophilia (strain K279a): Smlt0970 (B2FQP3)
- Stenotrophomonas maltophilia (strain R551-3): Smal_0815 (B4SLL0)
- Xanthomonas campestris pv. campestris (strain ATCC 33913 / DSM 3586 / NCPPB 528 / LMG 568 / P 25): XCC0955 (Q8PC00)

This is EC 3.4.24.33, peptidyl-Asp metalloendopeptidase.
Other names: endoproteinase Asp-N
Class: Hydrolases (EC 3.-.-.-) > Acting on peptide bonds (peptidases) (EC 3.4.-.-) > Metalloendopeptidases (EC 3.4.24.-)
Comments:
- A metalloenzyme isolated from Pseudomonas fragi.
- Useful in protein sequencing applications because of its limited specificity.
- Belongs to peptidase family M72.
